MAPK and NFkB signaling inhibited by Yersinia YopJ
Homo sapiens pathway, WikiPathways WP3849
Classified as: bubonic plague; mitogen activated protein kinase signaling pathway

This pathway is based on the figure 24.1 of "In Vitro Signaling by MAPK and NFκB Pathways Inhibited by Yersinia YopJ" (see bibliography). In the MAPK and NFkB pathways, YopJ is the main inhibitor of Raf and TRAF6, NIK, or MEKK1. YopJ, in the NFkB pathway, may inhibit TRAF6, NIK, or MEKK.  The pathway is activated by the stimulus of the  genes TRAF6, NIK, or MEKK1, or the stimulus on the interactions between Ras to Raf. In the NFkB pathway along with the MAPK pathway, with the use of activators such as kinases, G-proteins, and E3 ligases, are catalysts to initiate of signaling cascades with a concentrated lysate.

Proteins on this pathway have targeted assays available via the CPTAC Assay Portal

How the pathway is wired (the order is not curated; it follows the arrows of the diagram):
1. Stimulus -> (NIK (MAP3K14), MEKK1 (MAP3K1), TRAF6)
2. Stimulus -> Ras (RRAS)
3. (NIK (MAP3K14), MEKK1 (MAP3K1), TRAF6) -> IKK Complex (IKBKG:IKBKB:CHUK complex) (inhibited by Yersinia YopJ)
4. Ras (RRAS) -> RAF (RAF1)
5. RAF (RAF1) -> MKK (MAP2K6) (inhibited by Yersinia YopJ)
6. MAPK (MAPK1) -> MAPK (MAPK1) {P} (catalysed by MKK (MAP2K6))
7. IkB (NFKBIA):NFKB (NFKB1) complex => IkB (NFKBIA) {P} + NFKB (NFKB1) (catalysed by IKK Complex (IKBKG:IKBKB:CHUK complex))

Members (12): MAP3K14, MAP3K1, MAPK1, IKBKG, IKBKB, NFKBIA, TRAF6, CHUK, RAF1, NFKB1, RRAS, MAP2K6

Notes on components:
- MAPK (MAPK1) {P}: MAPK not specified
- IkB (NFKBIA): IkB Not Specified
- NFKB (NFKB1): NFKB Not Specified
- MKK (MAP2K6): MKK Not Specified
- IkB (NFKBIA) {P}: IkB Not Specified
- MAPK (MAPK1): MAPK not specified
References:
- Mukherjee S et al. (2008) In vitro signaling by MAPK and NFkappaB pathways inhibited by Yersinia YopJ. Methods Enzymol. PMID 18413260